liensinine
Mus musculus, Comparative Toxicogenomics Database, MeSH C080095

Liensinine results in increased expression of protein:
- Ctsb, Ctsd, Ctsl, Ucp1 (PMID 31323747)

Interactions in context:
- liensinine inhibits the reaction [Lipopolysaccharides results in increased cleavage of CASP1 protein] (PMID 38692452)
- liensinine inhibits the reaction [Lipopolysaccharides results in increased cleavage of CASP3 protein] (PMID 38692452)
- liensinine inhibits the reaction [Lipopolysaccharides results in increased cleavage of CASP8 protein] (PMID 38692452)
- liensinine inhibits the reaction [Lipopolysaccharides results in increased cleavage of CASP9 protein] (PMID 38692452)
- liensinine inhibits the reaction [Lipopolysaccharides results in decreased expression of CAT protein] (PMID 38692452)
- liensinine inhibits the reaction [[TNFSF11 protein co-treated with CSF1R protein] results in increased activity of MMP9 protein] (PMID 29333179)
- liensinine inhibits the reaction [[TNFSF11 protein co-treated with CSF1R protein] results in increased expression of CTSK protein] (PMID 29333179)
- liensinine promotes the reaction [Lipopolysaccharides results in increased expression of HMOX1 protein] (PMID 38692452)
- liensinine inhibits the reaction [Lipopolysaccharides results in decreased expression of IL10 mRNA] (PMID 38692452)
- liensinine inhibits the reaction [Lipopolysaccharides results in increased expression of IL1B mRNA] (PMID 38692452)
- liensinine inhibits the reaction [Lipopolysaccharides results in increased expression of IL6 mRNA] (PMID 38692452)
- liensinine inhibits the reaction [Lipopolysaccharides results in increased expression of KEAP1 protein] (PMID 38692452)
- liensinine inhibits the reaction [Lipopolysaccharides results in increased phosphorylation of MAPK1 protein] (PMID 38692452)
- liensinine inhibits the reaction [Lipopolysaccharides results in increased phosphorylation of MAPK3 protein] (PMID 38692452)
- liensinine inhibits the reaction [Lipopolysaccharides affects the localization of NFE2L2 protein] (PMID 38692452)
- liensinine inhibits the reaction [Lipopolysaccharides results in increased expression of NLRP3 protein] (PMID 38692452)
- liensinine inhibits the reaction [Lipopolysaccharides results in increased expression of NOS2 mRNA] (PMID 38692452)
- liensinine inhibits the reaction [Lipopolysaccharides results in increased expression of TNF mRNA] (PMID 38692452)

Effects on cell and tissue processes:
- liensinine results in decreased cellular metabolic process, in Bone Marrow, Macrophages, Cells, Cultured (PMID 29333179)
- liensinine inhibits the reaction [[Lipopolysaccharides results in increased membrane lipid catabolic process] which results in increased abundance of Malondialdehyde], in Liver (PMID 38692452)
- liensinine inhibits the reaction [Rosiglitazone deficiency affects mitophagy], in 3T3-L1 Cells, Adipocytes, White, Adipocytes, Beige (PMID 31323747)
- liensinine inhibits the reaction [Lipopolysaccharides results in increased negative regulation of glutathione peroxidase activity], in Liver (PMID 38692452)
- liensinine inhibits the reaction [Lipopolysaccharides results in increased negative regulation of superoxide dismutase activity], in Liver (PMID 38692452)
- liensinine inhibits the reaction [[TNFSF11 protein co-treated with CSF1R protein] results in increased osteoclast differentiation], in Bone Marrow, Macrophages, Cells, Cultured (PMID 29333179)
- liensinine inhibits the reaction [Lipopolysaccharides results in increased positive regulation of apoptotic process], in Liver (PMID 38692452)
